Patz1 (MGI:MGI:1891832)
GO-CAM causal activity model. Organism: Mus musculus.

Annotated activities:
- Patz1 has RNA polymerase II cis-regulatory region sequence-specific DNA binding; input Ce2 [direct assay: PMID 16491076]
- Patz1 has chromatin binding; input Ce2 [direct assay: PMID 16491076]
- Patz1 acts causally upstream of or within negative regulation of DNA-templated transcription [sequence similarity: PMID 10713105]
- Patz1 acts causally upstream of or within male gonad development (results in development of seminiferous tubule) [mutant phenotype: PMID 18241078]
- Patz1 acts causally upstream of or within regulation of DNA-templated transcription [physical interaction: PMID 16491076]
- Patz1 acts causally upstream of or within T cell differentiation (results in acquisition of features of T cell) [direct assay: PMID 16491076]
- Patz1 acts causally upstream of or within positive regulation of DNA-templated transcription [direct assay: PMID 10669750]
- Patz1 acts causally upstream of or within spermatogenesis [mutant phenotype: PMID 18241078]
- Patz1 acts causally upstream of or within regulation of gene expression (occurs in T cell; input Ce2) [direct assay: PMID 16491076]
- Patz1 has protein binding; input Ncor1 [physical interaction: PMID 16491076]
Other statements:
- Patz1 (located in nucleus (part of Sertoli cell; part of testis)) [direct assay: PMID 18241078]
- Patz1 (located in nucleus (part of spermatogonium; part of testis)) [direct assay: PMID 18241078]
- Patz1 (located in nucleus (part of testis; part of Leydig cell)) [direct assay: PMID 18241078]
- Patz1 (located in nucleus) [direct assay: PMID 16491076]